RHEA:28991: N-acetylneuraminate(in) = N-acetylneuraminate(out)

Left side:
- N-acetylneuraminate (inside): CHEBI:35418; formula C11H18NO9, charge -1; SMILES CC(=O)N[C@H]1[C@H]([C@H](O)[C@H](O)CO)OC(O)(C(=O)[O-])C[C@@H]1O
Right side:
- N-acetylneuraminate (outside): CHEBI:35418; formula C11H18NO9, charge -1; SMILES CC(=O)N[C@H]1[C@H]([C@H](O)[C@H](O)CO)OC(O)(C(=O)[O-])C[C@@H]1O
Reaction SMILES (left to right): [H][C@@]1([C@H](O)[C@H](O)CO)OC(O)(C(=O)[O-])C[C@H](O)[C@H]1NC(C)=O>>[H][C@@]1([C@H](O)[C@H](O)CO)OC(O)(C(=O)[O-])C[C@H](O)[C@H]1NC(C)=O
Status: approved, transport across a membrane, chemically balanced.
Cross-references: Reactome R-HSA-4085020.4; EcoCyc RXN0-0; MetaCyc RXN0-0

Enzymes curated in Swiss-Prot (4 proteins, 4 organisms):
- Escherichia coli (strain K12): nanC, N-acetylneuraminic acid outer membrane channel protein NanC (P69856; experimental; PMID:15743943, PMID:22246445)
- Escherichia coli O157:H7: nanC, N-acetylneuraminic acid outer membrane channel protein NanC (P69857; by similarity)
- Escherichia coli O6:H1 (strain CFT073 / ATCC 700928 / UPEC): nanC, N-acetylneuraminic acid outer membrane channel protein NanC (Q8CVG4; by similarity)
- Shigella flexneri: nanC, N-acetylneuraminic acid outer membrane channel protein NanC (P69858; by similarity)

Literature: PMID:15743943
